Pathway: N-acetylmuramate degradation
Organism: Lactiplantibacillus plantarum (strain ATCC BAA-793 / NCIMB 8826 / WCFS1) (Lactobacillus plantarum)

Class: Amino-sugar metabolism

Member: N-acetylmuramic acid 6-phosphate etherase 1, gene murQ1 (lp_3508), UniProt Q88SC3, EC 4.2.1.126
  N-acetyl-D-muramate 6-phosphate + H2O = N-acetyl-D-glucosamine 6-phosphate + (R)-lactate [RHEA:26410]
  Function: Specifically catalyzes the cleavage of the D-lactyl ether substituent of MurNAc 6-phosphate, producing GlcNAc 6-phosphate and D-lactate.
  Evidence for the pathway: by sequence model
Member: N-acetylmuramic acid 6-phosphate etherase 2, gene murQ2 (lp_3523), UniProt Q88SB0, EC 4.2.1.126
  N-acetyl-D-muramate 6-phosphate + H2O = N-acetyl-D-glucosamine 6-phosphate + (R)-lactate [RHEA:26410]
  Function: Specifically catalyzes the cleavage of the D-lactyl ether substituent of MurNAc 6-phosphate, producing GlcNAc 6-phosphate and D-lactate.
  Evidence for the pathway: by sequence model
